References for The Polycystin Cation Channel (PCC) Family (TC 1.A.5)
============================================================

Altamirano, F., G.G. Schiattarella, K.M. French, S.Y. Kim, F. Engelberger, S. Kyrychenko, E. Villalobos, D. Tong, J.W. Schneider, C.A. Ramirez-Sarmiento, S. Lavandero, T.G. Gillette, and J.A. Hill. (2019). Polycystin-1 Assembles with Kv Channels to Govern Cardiomyocyte Repolarization and Contractility. Circulation. [Epub: Ahead of Print]
Anyatonwu, G.I. and B.E. Ehrlich. (2005). Organic cation permeation through the channel formed by polycystin-2. J. Biol. Chem. 280: 29488-29493.
Arif Pavel, M., C. Lv, C. Ng, L. Yang, P. Kashyap, C. Lam, V. Valentino, H.Y. Fung, T. Campbell, S.G. Møller, D. Zenisek, N.G. Holtzman, and Y. Yu. (2016). Function and regulation of TRPP2 ion channel revealed by a gain-of-function mutant. Proc. Natl. Acad. Sci. USA 113: E2363-2372.
Arkhipov, S.N., D.L. Potter, R.F. Sultanova, D.V. Ilatovskaya, P.C. Harris, and T.S. Pavlov. (2023). Probenecid slows disease progression in a murine model of autosomal dominant polycystic kidney disease. Physiol Rep 11: e15652.
Bai, C.X., S. Kim, W.P. Li, A.J. Streets, A.C. Ong, and L. Tsiokas. (2008). Activation of TRPP2 through mDia1-dependent voltage gating. EMBO. J. 27: 1345-1356.
Bycroft, M., A. Bateman, J. Clarke, S.J. Hamill, R. Sandford, R.L. Thomas, and C. Chothia. (1999). The structure of a PKD domain from polycystin-1. Implications for polycystic kidney disease. EMBO J. 18: 297-305.
Chen, X.-Z., P.M. Vassilev, N. Basora, J.-B. Peng, H. Nomura, Y. Segal, E.M. Brown, S.T. Reeders, M.A. Hediger, and J. Zhou. (1999). Polycystin-L is a calcium-regulated cation channel permeable to calcium ions. Nature 401: 383-386.
Cuajungco MP., Basilio LC., Silva J., Hart T., Tringali J., Chen CC., Biel M. and Grimm C. (2014). Cellular zinc levels are modulated by TRPML1-TMEM163 interaction. Traffic. 15(11):1247-65.
Cuajungco, M.P. and K. Kiselyov. (2017). The mucolipin-1 (TRPML1) ion channel, transmembrane-163 (TMEM163) protein, and lysosomal zinc handling. Front Biosci (Landmark Ed) 22: 1330-1343.
Cuajungco, M.P. and M.A. Samie. (2008). The varitint-waddler mouse phenotypes and the TRPML3 ion channel mutation: cause and consequence. Pflugers Arch 457: 463-473.
Cuajungco, M.P., J. Silva, A. Habibi, and J.A. Valadez. (2015). The mucolipin-2 (TRPML2) ion channel: a tissue-specific protein crucial to normal cell function. Pflugers Arch. [Epub: Ahead of Print]
Dalagiorgou, G., E.K. Basdra, and A.G. Papavassiliou. (2010). Polycystin-1: function as a mechanosensor. Int J Biochem. Cell Biol. 42: 1610-1613.
Del Rocío Cantero, M. and H.F. Cantiello. (2022). Polycystin-2 (TRPP2): Ion Channel Properties and Regulation. Gene 146313. [Epub: Ahead of Print]
Deltas, C.C. (2001). Mutations of the human polycystic kidney disease 2 (PKD2) gene. Hum. Mutat. 18: 13-24.
Dixon, E.E. and O.M. Woodward. (2018). Three-dimensional in vitro models answer the right questions in ADPKD cystogenesis. Am. J. Physiol. Renal Physiol 315: F332-F335.
Dong, X.P., X. Cheng, E. Mills, M. Delling, F. Wang, T. Kurz, and H. Xu. (2008). The type IV mucolipidosis-associated protein TRPML1 is an endolysosomal iron release channel. Nature 455: 992-996.
Feng, X., W. Cai, Q. Li, L. Zhao, Y. Meng, and H. Xu. (2025). Activation of lysosomal Ca2+ channels mitigates mitochondrial damage and oxidative stress. J. Cell Biol. 224:.
Freeman, S.A., S. Uderhardt, A. Saric, R.F. Collins, C.M. Buckley, S. Mylvaganam, P. Boroumand, J. Plumb, R.N. Germain, D. Ren, and S. Grinstein. (2020). Lipid-gated monovalent ion fluxes regulate endocytic traffic and support immune surveillance. Science 367: 301-305.
García-Añoveros, J. and T. Wiwatpanit. (2014). TRPML2 and Mucolipin Evolution. Handb Exp Pharmacol 222: 647-658.
Ghata, J. and B.D. Cowley, Jr. (2017). Polycystic Kidney Disease. Compr Physiol 7: 945-975.
González-Perrett, S., K. Kim, C. Ibarra, A.E. Damiano, E. Zotta, M. Batelli, P.C. Harris, I.L. Reisin, M.A. Arnaout, and H.F. Cantiello. (2001). Polycystin-2, the protein mutated in autosomal dominant polycystic kidney disease (ADPKD), is a Ca2+-permeable nonselective cation channel. Proc. Natl. Acad. Sci. USA 98: 1182-1187.
Gonzalez-Perrett, S., M. Batelli, K. Kim, M. Essafi, G. Timpanaro, N. Moltabetti, I.L. Reisin, M.A. Arnaout, and H.F. Cantiello. (2002). Voltage dependence and pH regulation of human polycystin-2-mediated cation channel activity. J. Biol. Chem. 277: 24959-24966.
Gunaratne, H.J., G.W. Moy, M. Kinukawa, S. Miyata, S.A. Mah, and V.D. Vacquier. (2007). The 10 sea urchin receptor for egg jelly proteins (SpREJ) are members of the polycystic kidney disease-1 (PKD1) family. BMC Genomics 8: 235.
Hama, T. and F. Park. (2016). Heterotrimeric G protein signaling in polycystic kidney disease. Physiol Genomics 48: 429-445.
Hayashi, T., K. Hosono, A. Kubo, K. Kurata, S. Katagiri, K. Mizobuchi, M. Kurai, N. Mamiya, M. Kondo, T. Tachibana, H. Saitsu, T. Ogata, T. Nakano, and Y. Hotta. (2020). Long-term observation of a Japanese mucolipidosis IV patient with a novel homozygous p.F313del variant of MCOLN1. Am J Med Genet A. [Epub: Ahead of Print]
Higashihara, E., S. Horie, M. Kinoshita, P.C. Harris, T. Okegawa, M. Tanbo, H. Hara, T. Yamaguchi, K. Shigemori, H. Kawano, I. Miyazaki, S. Kaname, and K. Nutahara. (2018). A potentially crucial role of the PKD1 C-terminal tail in renal prognosis. Clin Exp Nephrol 22: 395-404.
Hoffmeister, H., A.R. Gallagher, A. Rascle, and R. Witzgall. (2010). The human polycystin-2 protein represents an integral membrane protein with six membrane-spanning domains and intracellular N- and C-termini. Biochem. J. 433: 285-294.
Hogan, M.C., J.L. Bakeberg, V.G. Gainullin, M.V. Irazabal, A.J. Harmon, J.C. Lieske, M.C. Charlesworth, K.L. Johnson, B.J. Madden, R.M. Zenka, D.J. McCormick, J.L. Sundsbak, C.M. Heyer, V.E. Torres, P.C. Harris, and C.J. Ward. (2015). Identification of Biomarkers for PKD1 Using Urinary Exosomes. J Am Soc Nephrol 26: 1661-1670.
Hu, M., Y. Liu, J. Wu, and X. Liu. (2015). Influx-Operated Ca2+ Entry via PKD2-L1 and PKD1-L3 Channels Facilitates Sensory Responses to Polymodal Transient Stimuli. Cell Rep 13: 798-811.
Huang, K., D.R. Diener, A. Mitchell, G.J. Pazour, G.B. Witman, and J.L. Rosenbaum. (2007). Function and dynamics of PKD2 in Chlamydomonas reinhardtii flagella. J. Cell Biol. 179: 501-514.
Hussein, S., W. Zheng, C. Dyte, Q. Wang, J. Yang, F. Zhang, J. Tang, Y. Cao, and X.Z. Chen. (2015). Acid-induced off-response of PKD2L1 channel in Xenopus oocytes and its regulation by Ca(2.). Sci Rep 5: 15752.
Ishimaru, Y., H. Inada, M. Kubota, H. Zhuang, M. Tominaga, and H. Matsunami. (2006). Transient receptor potential family members PKD1L3 and PKD2L1 form a candidate sour taste receptor. Proc. Natl. Acad. Sci. USA 103: 12569-12574.
Ishimaru, Y., Y. Katano, K. Yamamoto, M. Akiba, T. Misaka, R.W. Roberts, T. Asakura, H. Matsunami, and K. Abe. (2010). Interaction between PKD1L3 and PKD2L1 through their transmembrane domains is required for localization of PKD2L1 at taste pores in taste cells of circumvallate and foliate papillae. FASEB J. 24: 4058-4067.
Katoh, T.A., T. Omori, K. Mizuno, X. Sai, K. Minegishi, Y. Ikawa, H. Nishimura, T. Itabashi, E. Kajikawa, S. Hiver, A.H. Iwane, T. Ishikawa, Y. Okada, T. Nishizaka, and H. Hamada. (2023). Immotile cilia mechanically sense the direction of fluid flow for left-right determination. Science 379: 66-71.
Kim H.J., Q. Li, S. Tjon-Kon-Sang, I. So, K. Kiselyov, S. Muallem. (2007). Gain-of-function mutation in TRPML3 causes the mouse Varitint-Waddler phenotype. J Biol Chem. 282: 36138-36142.
Kim HJ., Yamaguchi S., Li Q., So I. and Muallem S. (2010). Properties of the TRPML3 channel pore and its stable expansion by the Varitint-Waddler-causing mutation. J Biol Chem. 285(22):16513-20.
Kim, I., Y. Fu, K. Hui, G. Moeckel, W. Mai, C. Li, D. Liang, P. Zhao, J. Ma, X.Z. Chen, A.L. George, R.J. Coffey, Z.P. Feng, and G. Wu (2008). Fibrocystin/polyductin modulates renal tubular formation by regulating polycystin-2 expression and function. J Am Soc Nephrol 19: 455-68.
Kiselyov, K., J. Chen, Y. Rbaibi, D. Oberdick, S. Tjon-Kon-Sang, N. Shcheynikov, S. Muallem, and A. Soyombo. (2005). TRP-ML1 is a lysosomal monovalent cation channel that undergoes proteolytic cleavage. J. Biol. Chem. 280: 43218-43223.
Kleene, S.J. and N.K. Kleene. (2017). The native TRPP2-dependent channel of murine renal primary cilia. Am. J. Physiol. Renal Physiol 312: F96-F108.
Köttgen, M., B. Buchholz, M.A. Garcia-Gonzalez, F. Kotsis, X. Fu, M. Doerken, C. Boehlke, D. Steffl, R. Tauber, T. Wegierski, R. Nitschke, M. Suzuki, A. Kramer-Zucker, G.G. Germino, T. Watnick, J. Prenen, B. Nilius, E.W. Kuehn, and G. Walz. (2008). TRPP2 and TRPV4 form a polymodal sensory channel complex. J. Cell Biol. 182: 437-447.
Lal, S., N. Scarinci, P.L. Perez, M.D.R. Cantero, and H.F. Cantiello. (2018). Lipid bilayer-atomic force microscopy combined platform records simultaneous electrical and topological changes of the TRP channel polycystin-2 (TRPP2). PLoS One 13: e0202029.
Lea, W.A., K. McGreal, M. Sharma, S.C. Parnell, L. Zelenchuk, M.C. Charlesworth, B.J. Madden, K.L. Johnson, D.J. McCormick, M.C. Hogan, and C.J. Ward. (2020). Analysis of the polycystin complex (PCC) in human urinary exosome-like vesicles (ELVs). Sci Rep 10: 1500.
Lea, W.A., T. Winklhofer, L. Zelenchuk, M. Sharma, J. Rossol-Allison, T.A. Fields, G. Reif, J.P. Calvet, J.L. Bakeberg, D.P. Wallace, and C.J. Ward. (2023). Polycystin-1 Interacting Protein-1 (CU062) Interacts with the Ectodomain of Polycystin-1 (PC1). Cells 12:.
Lemos, F.O. and B.E. Ehrlich. (2017). Polycystin and calcium signaling in cell death and survival. Cell Calcium. [Epub: Ahead of Print]
Lev, S., D.A. Zeevi, A. Frumkin, V. Offen-Glasner, G. Bach, and B. Minke. (2010). Constitutive activity of the human TRPML2 channel induces cell degeneration. J. Biol. Chem. 285: 2771-2782.
Li, Q., X.Q. Dai, P.Y. Shen, Y. Wu, W. Long, C.X. Chen, Z. Hussain, S. Wang, and X.Z. Chen. (2007). Direct binding of α-actinin enhances TRPP3 channel activity. J Neurochem 103(6): 2391-2400.
Li, Y., N.G. Santoso, S. Yu, O.M. Woodward, F. Qian, and W.B. Guggino. (2009). Polycystin-1 interacts with inositol 1,4,5-trisphosphate receptor to modulate intracellular Ca2+ signaling with implications for polycystic kidney disease. J. Biol. Chem. 284: 36431-36441.
Liu, P., Y. Liu, and J. Zhou. (2023). Ciliary mechanosensation - roles of polycystins and mastigonemes. J Cell Sci 136:.
Liu, X., R. Zhang, M. Fatehi, Y. Wang, W. Long, R. Tian, X. Deng, Z. Weng, Q. Xu, P.E. Light, J. Tang, and X.Z. Chen. (2022). Regulation of PKD2 channel function by TACAN. J. Physiol. [Epub: Ahead of Print]
Liu, Y., Q. Li, M. Tan, Y.-Y. Zhang, E. Karpinski, J. Zhou, and X.-Z. Chen. (2002). Modulation of the human polycystin-L channel by voltage and divalent cations. FEBS Lett. 525: 71-76.
Luzio, J.P., N.A. Bright, and P.R. Pryor. (2007). The role of calcium and other ions in sorting and delivery in the late endocytic pathway. Biochem. Soc. Trans. 35: 1088-1091.
Ma, M. (2021). Cilia and polycystic kidney disease. Semin Cell Dev Biol 110: 139-148.
Malla, M., D. Sinha, P. Chowdhury, B.T. Bisesi, and Q. Chen. (2023). The cytoplasmic tail of the mechanosensitive channel Pkd2 regulates its internalization and clustering in eisosomes. J Cell Sci 136:.
Maser, R.L., J.P. Calvet, and S.C. Parnell. (2022). The GPCR properties of polycystin-1- A new paradigm. Front Mol Biosci 9: 1035507.
Mbiakop, U.C. and J.H. Jaggar. (2024). Vascular polycystin proteins in health and disease. Microcirculation 31: e12834.
Molland, K.L., A. Narayanan, J.W. Burgner, and D.A. Yernool. (2010). Identification of the structural motif responsible for trimeric assembly of the C-terminal regulatory domains of polycystin channels PKD2L1 and PKD2. Biochem. J. 429: 171-183.
Nauli, S.M., F.J. Alenghat, Y. Luo, E. Williams, P. Vassilev, X. Li, A.E. Elia, W. Lu, E.M. Brown, S.J. Quinn, D.E. Ingber, and J. Zhou. (2003). Polycystins 1 and 2 mediate mechanosensation in the primary cilium of kidney cells. Nat. Genet. 33: 129-137.
Neill, A.T., G.W. Moy, and V.D. Vacquier. (2004). Polycystin-2 associates with the polycystin-1 homolog, suREJ3, and localizes to the acrosomal region of sea urchin spermatozoa. Mol Reprod Dev 67: 472-477.
Ng, L.C.T., T.N. Vien, V. Yarov-Yarovoy, and P.G. DeCaen. (2019). Opening TRPP2 () requires the transfer of gating charges. Proc. Natl. Acad. Sci. USA 116: 15540-15549.
Nigro, E.A. and A. Boletta. (2021). Role of the polycystins as mechanosensors of extracellular stiffness. Am. J. Physiol. Renal Physiol 320: F693-F705.
Nims, N.M., D. Vassmer, and R.L. Maser. (2011). Effect of PKD1 gene missense mutations on polycystin-1 membrane topogenesis. Biochemistry 50: 349-355.
Noben-Trauth, K. (2011). The TRPML3 channel: from gene to function. Adv Exp Med Biol 704: 229-237.
Numata, T., K. Tsumoto, K. Yamada, T. Kurokawa, S. Hirose, H. Nomura, M. Kawano, Y. Kurachi, R. Inoue, and Y. Mori. (2017). Integrative Approach with Electrophysiological and Theoretical Methods Reveals a New Role of S4 Positively Charged Residues in PKD2L1 Channel Voltage-Sensing. Sci Rep 7: 9760.
Oatley, P., A.P. Stewart, R. Sandford, and J.M. Edwardson. (2012). Atomic force microscopy imaging reveals the domain structure of polycystin-1. Biochemistry 51: 2879-2888.
Pan, F., L. Bu, K. Wu, A. Wang, and X. Xu. (2023). PKD2/polycystin-2 inhibits LPS-induced acute lung injury in vitro and in vivo by activating autophagy. BMC Pulm Med 23: 171.
Pawnikar, S., B.S. Magenheimer, E.N. Munoz, R.L. Maser, and Y. Miao. (2022). Mechanism of tethered agonist-mediated signaling by polycystin-1. Proc. Natl. Acad. Sci. USA 119: e2113786119.
Ramírez-Sagredo, A., C. Quiroga, V. Garrido-Moreno, C. López-Crisosto, S. Leiva-Navarrete, I. Norambuena-Soto, J. Ortiz-Quintero, M.C. Díaz-Vesga, W. Perez, T. Hendrickson, V. Parra, Z. Pedrozo, F. Altamirano, M. Chiong, and S. Lavandero. (2021). Polycystin-1 regulates cardiomyocyte mitophagy. FASEB J. 35: e21796.
Salehi-Najafabadi, Z., B. Li, V. Valentino, C. Ng, H. Martin, Y. Yu, Z. Wang, P. Kashyap, and Y. Yu. (2017). Extracellular Loops are Essential For the Assembly and Function of Polycystin Receptor-Ion Channel Complexes. J. Biol. Chem. [Epub: Ahead of Print]
Schmiege, P., M. Fine, and X. Li. (2018). The regulatory mechanism of mammalian TRPMLs revealed by cryo-EM. FEBS J. [Epub: Ahead of Print]
Shen, P.S., X. Yang, P.G. DeCaen, X. Liu, D. Bulkley, D.E. Clapham, and E. Cao. (2016). The Structure of the Polycystic Kidney Disease Channel PKD2 in Lipid Nanodiscs. Cell 167: 763-773.e11.
Smith, A.O., J.A. Jonassen, K.M. Preval, R.J. Davis, and G.J. Pazour. (2021). c-Jun N-terminal kinase (JNK) signaling contributes to cystic burden in polycystic kidney disease. PLoS Genet 17: e1009711.
Somlo, S. and B. Ehrlich. (2001). Human disease: calcium signaling in polycystic kidney disease. Curr. Biol. 11: R356-R360.
Su, Q., F. Hu, X. Ge, J. Lei, S. Yu, T. Wang, Q. Zhou, C. Mei, and Y. Shi. (2018). Structure of the human PKD1-PKD2 complex. Science 361:.
Su, Q., F. Hu, Y. Liu, X. Ge, C. Mei, S. Yu, A. Shen, Q. Zhou, C. Yan, J. Lei, Y. Zhang, X. Liu, and T. Wang. (2018). Cryo-EM structure of the polycystic kidney disease-like channel PKD2L1. Nat Commun 9: 1192.
Tang, Y., J. Yang, W. Zheng, J. Tang, X.Z. Chen, J. Yang, and Z. Wang. (2019). Polycystin-1 Inhibits Cell Proliferation through Phosphatase PP2A/B56. Biomed Res Int 2019: 2582401.
Tang, Y., Z. Wang, J. Yang, W. Zheng, D. Chen, G. Wu, R. Sandford, J. Tang, and X.Z. Chen. (2017). Polycystin-1 inhibits eIF2α phosphorylation and cell apoptosis through a PKR-eIF2α pathway. Sci Rep 7: 11493.
Treusch, S., S. Knuth, S.A. Slaugenhaupt, E. Goldin, B.D. Grant, and H. Fares. (2004). Caenorhabditis elegans functional orthologue of human protein h-mucolipin-1 is required for lysosome biogenesis. Proc. Natl. Acad. Sci. USA 101: 4483-4488.
Viet, K.K., A. Wagner, K. Schwickert, N. Hellwig, M. Brennich, N. Bader, T. Schirmeister, N. Morgner, H. Schindelin, and U.A. Hellmich. (2019). Structure of the Human TRPML2 Ion Channel Extracytosolic/Lumenal Domain. Structure. [Epub: Ahead of Print]
Wang, Q., R.A. Corey, G. Hedger, P. Aryal, M. Grieben, C. Nasrallah, A. Baronina, A.C.W. Pike, J. Shi, E.P. Carpenter, and M.S.P. Sansom. (2019). Lipid Interactions of a Ciliary Membrane TRP Channel: Simulation and Structural Studies of Polycystin-2. Structure. [Epub: Ahead of Print]
Wang, Y., Z. Wang, M.A. Pavel, C. Ng, P. Kashyap, B. Li, T.D.C. Morais, G.A. Ulloa, and Y. Yu. (2023). The diverse effects of pathogenic point mutations on ion channel activity of a gain-of-function polycystin-2. J. Biol. Chem. 299: 104674. [Epub: Ahead of Print]
Wang, Z., C. Ng, X. Liu, Y. Wang, B. Li, P. Kashyap, H.A. Chaudhry, A. Castro, E.M. Kalontar, L. Ilyayev, R. Walker, R.T. Alexander, F. Qian, X.Z. Chen, and Y. Yu. (2019). The ion channel function of polycystin-1 in the polycystin-1/polycystin-2 complex. EMBO Rep e48336. [Epub: Ahead of Print]
Wilk, E.J., T.C. Howton, J.L. Fisher, V.H. Oza, R.T. Brownlee, K.C. McPherson, H.L. Cleary, B.K. Yoder, J.F. George, M. Mrug, and B.N. Lasseigne. (2023). Prioritized polycystic kidney disease drug targets and repurposing candidates from pre-cystic and cystic mouse Pkd2 model gene expression reversion. Mol Med 29: 67.
Wilson, P.D. (2001). Polycystin: new aspects of structure, function, and regulation. J. Am. Soc. Nephrol. 12: 834-845.
Wu, G. (2001). Current advances in molecular genetics of autosomal-dominant polycystic kidney disease. Curr. Opin. Nephrol. Hypertens. 10: 23-31.
Xu, G.M., S. González-Perrett, M. Essafi, G.A. Timpanaro, N. Montalbetti, M.A. Arnaout, and H.F. Cantiello. (2003). Polycystin-1 activates and stabilizes the polycystin-2 channel. J. Biol. Chem. 278: 1457-1462.
Yoshiba, S., H. Shiratori, I.Y. Kuo, A. Kawasumi, K. Shinohara, S. Nonaka, Y. Asai, G. Sasaki, J.A. Belo, H. Sasaki, J. Nakai, B. Dworniczak, B.E. Ehrlich, P. Pennekamp, and H. Hamada. (2012). Cilia at the node of mouse embryos sense fluid flow for left-right determination via Pkd2. Science 338: 226-231.
Yu, Y., M.H. Ulbrich, M.H. Li, Z. Buraei, X.Z. Chen, A.C. Ong, L. Tong, E.Y. Isacoff, and J. Yang. (2009). Structural and molecular basis of the assembly of the TRPP2/PKD1 complex. Proc. Natl. Acad. Sci. USA 106: 11558-11563.
Yuasa, T., A. Takakura, B.M. Denker, B. Venugopal, and J. Zhou. (2004). Polycystin-1L2 is a novel G-protein-binding protein. Genomics 84: 126-138.
Zhang, C., B. Balbo, M. Ma, J. Zhao, X. Tian, Y. Kluger, and S. Somlo. (2021). Cyclin-Dependent Kinase 1 Activity Is a Driver of Cyst Growth in Polycystic Kidney Disease. J Am Soc Nephrol 32: 41-51.
Zhu, J., Y. Yu, M.H. Ulbrich, M.H. Li, E.Y. Isacoff, B. Honig, and J. Yang. (2011). Structural model of the TRPP2/PKD1 C-terminal coiled-coil complex produced by a combined computational and experimental approach. Proc. Natl. Acad. Sci. USA 108: 10133-10138.
Zhu, M.Y., T. Wang, H.D. Wang, H.Z. Wang, H.Y. Chen, S. Zhang, Y.J. Guo, H. Li, and H. Hui. (2023). LW-213 induces immunogenic tumor cell death via ER stress mediated by lysosomal TRPML1. Cancer Lett 577: 216435.